UBE2C: pathway-derived functional interactions
Reactome functional interaction network. Organism: Homo sapiens.

- UBE2C acts on [catalysis, inhibition, same complex, shared input] CDK2.
- UBE2C acts on [catalysis, same complex, shared input] RPS27A, UBA52, UBB, UBC.
- UBE2C acts on [catalysis] CDC6, CDT1, GMNN.
- UBE2C acts on and is acted on by [catalysis, same complex, shared input] ANAPC1, ANAPC10, ANAPC11, ANAPC15, ANAPC16, ANAPC2, ANAPC4, ANAPC5, ANAPC7, BUB1B, BUB3, CDC16, CDC20, CDC23, CDC26, CDC27, CDK1, MAD2L1, UBE2D1, UBE2E1, UBE2S.
- UBE2C acts on and is inhibited (-) by [activation, inhibition, same complex, shared input] EHMT1, EHMT2.
- UBE2C acts on and is inhibited (-) by [activation, inhibition] VENTX.
- UBE2C is acted on by [catalysis, same complex, shared input] CCNB1, PLK1.
- UBE2C is acted on by [catalysis] ADRM1, PSMA1, PSMA2, PSMA3, PSMA4, PSMA5, PSMA6, PSMA7, PSMB1, PSMB2, PSMB3, PSMB4, PSMB5, PSMB6, PSMB7, PSMC1, PSMC2, PSMC3, PSMC4, PSMC5, PSMC6, PSMD1, PSMD11, PSMD12, PSMD13, PSMD14, PSMD2, PSMD3, PSMD6, PSMD7, PSMD8, SEM1.
- UBE2C is functionally linked, without direction, to [same complex, shared input] AURKA, AURKB, FZR1, NEK2, PTTG1, RB1, SKP2.
- UBE2C is functionally linked, without direction, to [same reaction] CEBPB, NFKB1, RELA.
- UBE2C is functionally linked, without direction, to [shared input] UBA1.
- UBE2C is inhibited by (-) [inhibition] CDKN1A, CDKN1B.